Relations between molecules in a Homo sapiens pathway from INOH.
Pathway Commons derived these pairs by rule from the database's reactions. Any PMIDs belong to those reactions, and may not test the pair. Where INOH names a whole class, such as kinases, every member is listed, tested or not.

Each of 2'-deoxycytosine 5'-monophosphate, dCDP is consumed under control of CMPK1.
2'-deoxycytosine 5'-monophosphate is used to produce dCDP.
dCDP is used to produce 2'-deoxycytosine 5'-monophosphate, ATP.
CMPK1 controls production of 2'-deoxycytosine 5'-monophosphate, dCDP.
ADP reacts with dCDP.

Genes (1): CMPK1
Small molecules (4): 2'-deoxycytosine 5'-monophosphate; ADP; ATP; dCDP

Pathway: ATP + dCMP = ADP + dCDP ( Pyrimidine Nucleotides and Nucleosides metabolism )